Organism: Homo sapiens

Regulation collected from pathway and interaction resources:
AR (Androgen receptor) regulates transcription of [this gene product] [HTRIdb; PMID 20610535]
FOXP3 (Forkhead box protein P3) regulates transcription of [this gene product] [HTRIdb; PMID 20554955]
NRF1 (Nuclear respiratory factor 1) induces transcription of [this gene product] [ExTRI, NTNU.Curated; PMID 21172391]
Binding partners, no direction known: APBA1 [HPRD, SPIKE; PMID 12514209, 16713569]; CREM [Cui2007, Wang]; FHL5 [HPRD, SPIKE, Wang; PMID 12493914, 16713569]; GFI1B [HPRD, SPIKE; PMID 16713569]

Intercellular roles and location: intracellular

Target: KIF17
Identifier: Q9P2E2
Protein name: Kinesin-like protein KIF17